(Gal)2 (Glc)1 (Cer)1
KEGG glycan G02389

## Properties
* Mass: 486.4 (Cer)
* Composition: (Gal)2 (Glc)1 (Cer)1

## Cross-references
* CCSD
* GlyTouCan: G81188FE
* JCGGDB: JCGG-STR024682
